Reaction class: C1y-C8x:X-*:C2x+C2y-C8x+C8y; C1y-C8y:*-*:C2x+C2y+X-C8x+C8y+X
KEGG reaction class RC02002 (atom-type changes at the reaction centre, the different atoms and the matched atoms)

## Substrate-product pairs
1,2,4-Trichlorobenzene / 1,3,4,6-Tetrachloro-1,4-cyclohexadiene

## Reactions
1,2,4-Trichlorobenzene + Hydrochloric acid <=> 1,3,4,6-Tetrachloro-1,4-cyclohexadiene (R05483)

## Pathways
Chlorocyclohexane and chlorobenzene degradation (rn00361)
Metabolic pathways (rn01100)
Microbial metabolism in diverse environments (rn01120)
